Thermodynamics of the reactions of 2-dehydro-3-deoxyheptonate aldolase (EC 4.1.2.15), NIST TECRDB

phosphoenolpyruvate(aq) + D-erythrose 4-phosphate(aq) + H2O(l) = 2-dehydro-3-deoxy-D-arabino-heptonate 7-phosphate(aq) + orthophosphate(aq)
  01TEW/KIS Method: calorimetry.
  - T 298.15 K, pH 8.18, I 0.09 M, rating A